superpathway of guanosine nucleotides degradation (plants)

Organism: Arabidopsis thaliana
Source: AraCyc PMN 17

Reactions in order:
[guanosine nucleotides degradation II]
1. GMP + H2O => guanosine + phosphate (EC 3.1.3.5; RXN-7609)
   no enzyme is linked to this step in the database
2. guanosine + H2O => D-ribofuranose + guanine (EC 3.2.2.1; RXN0-366)
   no enzyme is linked to this step in the database
3. H+ + H2O + guanine => xanthine + ammonium (EC 3.5.4.3; GUANINE-DEAMINASE-RXN)
   no enzyme is linked to this step in the database
4. xanthine + NAD+ + H2O <=> urate + NADH + H+ (EC 1.17.1.4; RXN0-901)
   enzyme: xanthine dehydrogenase, encoded by AT4G37500, AT4G31196, AT3G04390, AT4G02180, AT4G34900
   enzyme: xanthine dehydrogenase, encoded by AT4G34890; evidence: PMID 14726515. Note: Arabidopsis has two xanthine dehydrogenase genes, AtXDH1 (At4G34890) and AtXDH2 (At4G34900) that are tandemly duplicated and highly homologous. Both genes are ubiquitously expressed, with AtXDH1 showing altered transcript level in response to aging, senescence, salt and cold stress, and ABA treatment. Both proteins contain a N-terminal domain for binding of two iron-sulfur clusters of the [2Fe-2S] type, followed by a FAD/NAD binding domain, and a C-terminal Moco binding domain. Heterologous expression and characterization of AtXDH1 indicated it is a strict dehydrogenase, not an oxidase. NAD+ but not molecular oxygen acted as the electron acceptor. The enzyme efficiently catalyzes the oxidation of both hypoxanthine and xanthine.
[guanosine nucleotides degradation I]
5. H+ + H2O + guanosine => ammonium + xanthosine (EC 3.5.4.15; GUANOSINE-DEAMINASE-RXN)
   enzyme: guanosine deaminase, encoded by AT3G05300, AT5G28050
   follows step 1
6. xanthosine + H2O => D-ribofuranose + xanthine (EC 3.2.2.1; RXN0-363)
   enzyme: xanthosine nucleosidase, encoded by URH1 (AT2G36310); evidence: PMID 21235647, 19293370. Note: Uridine ribohydrolase, a critical enzyme for uridine degradation, has only been recently cloned from Arabidopsis An in vitro assay with the recombinant protein revealed that uridine is the preferred substrate CITS: [19293370]|.. xanthosine was also somewhat favored with a maximal catalytic activity only about 6-fold lower than for uridine [PMID 21235647]. Inosine was hydrolyzed at a much lower rate, and adenosine was even less effective as a substrate. NSH1/URH1 can also act on methyluridine [PMID 21235647]. Cytidine was not metabolized as a substrate [PMID 19293370]. Arabidopsis NSH1 over-expression mutants have an increased capability to degrade imported uridine. miRNA- repressed mutants had decreased ability to degrade uridine [PMID 19293370].

Genes (9): AT4G37500, AT4G31196, AT3G04390, AT4G02180, XDH1, XDH2, AT3G05300, AT5G28050, URH1

Identifier: PWY-6595
Pathway class: Guanosine Nucleotide Degradation
Part of: purine nucleotides degradation I (plants)
Sub-pathways: guanosine nucleotides degradation II; guanosine nucleotides degradation I
Linked pathways: urate -> urate conversion to allantoin I
